Organism: Rattus norvegicus
EC: 2.1.3.3
Specific function: Catalyzes the second step of the urea cycle, the condensation of carbamoyl phosphate with L-ornithine to form L-citrulline (PubMed:2290837). The urea cycle ensures the detoxification of ammonia by converting it to urea for excretion (PubMed:2290837).
Domains: OTCace (PF00185), OTCace_N (PF02729)

Associated metabolites
Carbamoyl

Pathways
Arginine biosynthesis (map00220); Biosynthesis of amino acids (map01230); urea cycle

Gene Ontology
Biological process: ornithine catabolic process; ammonium homeostasis; citrulline biosynthetic process; anion homeostasis; response to nutrient levels; response to biotin; response to insulin stimulus; arginine biosynthetic process via ornithine; urea cycle; midgut development; ornithine metabolic process; response to drug; liver development; response to zinc ion
Cellular component: intracellular membrane-bounded organelle; mitochondrial inner membrane; mitochondrion; cytoplasm; mitochondrial matrix
Molecular function: amino acid binding; phospholipid binding; identical protein binding; phosphate ion binding; ornithine carbamoyltransferase activity

References
PMID 6095294, PMID 3476935, PMID 3839075, PMID 3838931, PMID 6548714, PMID 3390141, PMID 2290837

Protein: Ornithine transcarbamylase, mitochondrial (gene OTC, UniProt P00481, HMDBP12570); also called OTCase, Ornithine carbamoyltransferase, mitochondrial